MNXR195902: R05871

Reaction: 19-Hydroxytabersonine = Horhammericine
Not balanced or not checked.
Compounds:
- 19-Hydroxytabersonine (MNXM1370727; seedM:cpd08453), C21H25N2O3, charge 1, SMILES COC(=O)C1C[C@]2(C(C)O)C=CC[NH+]3CC[C@@]4(C5=CC=CC=C5N=C14)[C@@H]32
- Horhammericine (MNXM1371852; seedM:cpd08488), C21H25N2O4, charge 1, SMILES COC(=O)C1C[C@]2(C(C)O)C3OC3C[NH+]3CC[C@@]4(C5=CC=CC=C5N=C14)[C@@H]32

The same reaction in each source database:
- ModelSEED rxn04102 (R05871): 19-Hydroxytabersonine = Horhammericine
